Pathway figure: Target-Based Identification of Whole-Cell Active Inhibitors of Biotin Biosynthesis in Mycobacterium tuberculosis
Paper: Target-Based Identification of Whole-Cell Active Inhibitors of Biotin Biosynthesis in Mycobacterium tuberculosis. Sae Woong Park, et al. Chem Biol. ;22(1):76-86. PMC4305006, F1
Candidate Homo sapiens genes, from OCR of the figure and alias matching: TCEA1, WDTC1, ACSM3, AASDHPPT

Caption: The biochemical pathway for biotin synthesis in analogy to the pathway in Escherichia coli is expected to proceed by methylation of malonyl-ACP 1 to the corresponding methyl ester 2 by BioC, which allows it to enter the fatty acid synthesis pathway (FAS-II) where it undergo two rounds of extension to pimeloyl-ACP methyl ester 3 (; ). Hydrolysis of the methyl ester 3 by BioH is expected to furnish pimeloyl-ACP 4. Next BioF catalyzes the decarboxylative condensation of pimeloyl-ACP 4 with alanine to furnish 8-aminopelaragonic acid (KAPA, 5). Reductive amination of KAPA to 7,8-diaminopelargonic acid (DAPA, 6) is performed by the PLP-dependent aminotransferase BioA. Carboxylation of DAPA 6 to dethiobiotin 7 mediated by BioD followed by C-H activation and sulfur insertion by BioB affords biotin 8.
